# Synaptotagmin-sodium channel complex (Syt2-Scn2a-Scn1b)

Organism: Rattus norvegicus
Source: CORUM
Purification: anti bait coimmunoprecipitation
Reference: PMID 10737807

The results imply that synaptotagmin can associate with voltage-gated ion channels dependent on and independently of SNARE protein interactions.

Subunits (3):
- Scn2a (sodium voltage-gated channel alpha subunit 2): Sodium channel protein type 2 subunit alpha
- Syt2 (synaptotagmin 2): Synaptotagmin-2 
- Scn1b (sodium voltage-gated channel beta subunit 1): Sodium channel subunit beta-1

Functions: cation transmembrane transporter activity; cation transport; ion channel activity; exocytosis; response to stimulus; plasma membrane
